ZFPM1: pathway-derived functional interactions
Reactome functional interaction network. Organism: Homo sapiens.

ZFPM1 acts on and is inhibited (-) by [activation, inhibition, same complex, shared input] HDAC1.
ZFPM1 acts on and is inhibited (-) by [activation, inhibition] PRMT6, SIN3A.
ZFPM1 inhibits (-) and is acted on by [activation, inhibition] MYB.
ZFPM1 is acted on by [expression control, same complex, same reaction, shared input] GATA1.
ZFPM1 is acted on by [expression control, same complex, shared input] GATA2.
ZFPM1 is functionally linked, without direction, to [same complex, shared input] ASH2L, CHD3, CHD4, DPY30, EP300, GATA3, GATA4, GATA5, GATA6, GATAD2A, GATAD2B, HDAC2, KAT2B, KMT2A, KMT2B, KMT2C, KMT2D, MBD3, MTA2, PRMT1, RBBP4, RBBP5, RBBP7, SETD1A, WDR5.
ZFPM1 is inhibited by (-) [inhibition, same complex, shared input] CBFB, H3-3A, H3C1, H3C15, H4C1, RUNX1.